Organism: Plasmodium falciparum 3D7
Source: Malaria Parasite Metabolic Pathways (MPMP)

Proteins in the map:
- PF3D7_0621000

This is the pathway axone flagel
